A KEGG ortholog group

Pathways
Endocytosis (map04144)

Diseases
X-linked intellectual developmental disorder (H00480)
Intellectual developmental disorder with short stature (H02346)
Syndromic neurodevelopmental disorder (H02459)

Functional classification
KEGG Orthology (KO) > Brite Hierarchies > Protein families: genetic information processing > Membrane trafficking
Membrane trafficking > Endocytosis > Arf GTPases and associated proteins > Arf associated proteins

Name of this ortholog: IQ motif and SEC7 domain-containing protein
KEGG ortholog K12495
Symbol: IQSEC

Genes in model organisms
Homo sapiens (human): IQSEC2, IQSEC3, IQSEC1
Mus musculus (house mouse): Iqsec1, Iqsec3, Iqsec2
Drosophila melanogaster (fruit fly): siz
Caenorhabditis elegans (nematode): bris-1
Rattus norvegicus (rat): Iqsec3, Iqsec2, Iqsec1
Danio rerio (zebrafish): iqsec1b, iqsec1a, iqsec3b, iqsec2a, iqsec2b, iqsec3a

References
Dunphy JL et al. The Arf6 GEF GEP100/BRAG2 regulates cell adhesion by controlling endocytosis of beta1 integrins. Curr Biol 16:315-20 (2006) doi:10.1016/j.cub.2005.12.032
